Caption: a | Regulation of microRNA-1 (miR-1) and miR-133 by sereum response factor (SRF). SRF activates transcription of a bicistronic miRNA cluster encoding miR-1 and miR-133 (REFS ,). miR-133a inhibits SRF expression, establishing a precisely titrated feedback loop to modulate SRF activity. There are two clusters of miR-1 and miR-133a genes in mammalian genomes, which are expressed specifically in cardiac and skeletal muscle cells. A third homologous pair of miRNAs, miR-206 and miR-133b, is expressed specifically in skeletal muscle independently of SRF. Genetic deletion of miR-1 results in phentoypes that suggest it has a role in mesoderm formation. Genetic deletion of the two miR-133a genes results in perinatal lethality owing to cardiac defects. miR-1 and miR-133a also repress neuroectoderm and endoderm genes and promote mesoderm gene expression. miR-1 can substitute for SRF to regulate downstream genes involved in mesoderm development by an undefined mechanism. b | Regulation of miR-143 and miR-145 by SRF. SRF activates transcription of a bicistronic miRNA cluster encoding miR-143 and miR-145, which are expressed specifically in cardiac and smooth muscle cells,. These miRNAs, regulate the expression of numerous mRNAs encoding regulators of actin signalling and myocardin-related transcription factor (MRTF)–SRF activity, thereby establishing an elaborate series of feedback loops to modulate the actin–MRTF–SRF signalling pathway. Targets of miR-143 or miR-145 include the zinc-finger proteins krueppel-like factor 4 (KLF4) and KLF5 (which inhibit SRF), MRTF-B, slingshot 2 phosphatase (SHH2; which controls actin polymerization by cofilin phosphorylation), adducin 3 (which promotes actin polymerization) and Slit-Robo Rho GTPase-activating protein 1 (SRGAP1) and SRGAP2 (which inhibit Rho signalling). This pathway has been shown to be essential for vascular remodelling in response to injury. In the absence of miR-143 and miR-145, actin stress fibre formation is disrupted, rendering smooth muscle cells insensitive to mechanical stimuli that typically cause vascular stenosis.
Paper: Linking actin dynamics and gene transcription to drive cellular motile functions. Eric N. Olson, et al. Nat Rev Mol Cell Biol. ;11(5):353-365. PMC3073350, F4
Pathway figure: Linking actin dynamics and gene transcription to drive cellular motile functions
